UMP biosynthesis via de novo pathway in Halomonas eurihalina

Class: Pyrimidine metabolism

Sub-pathway: (S)-dihydroorotate from bicarbonate
Step 1 of 3: Carbamoyl phosphate synthase small chain, gene carA, UniProt Q8RSS4, EC 6.3.5.5
  hydrogencarbonate + L-glutamine + 2 ATP + H2O = carbamoyl phosphate + L-glutamate + 2 ADP + phosphate + 2 H(+) [RHEA:18633]
  L-glutamine + H2O = L-glutamate + NH4(+) [RHEA:15889]
  Function: Small subunit of the glutamine-dependent carbamoyl phosphate synthetase (CPSase). CPSase catalyzes the formation of carbamoyl phosphate from the ammonia moiety of glutamine, carbonate, and phosphate donated by ATP, constituting the first step of 2 biosynthetic pathways, one leading to arginine and/or urea and the other to pyrimidine nucleotides. The small subunit (glutamine amidotransferase) binds and cleaves glutamine to supply the large subunit with the substrate ammonia.
  Evidence for the pathway: by sequence model
Step 1 of 3: Carbamoyl phosphate synthase large chain, gene carB, UniProt Q8RSS3, EC 6.3.4.16, 6.3.5.5
  hydrogencarbonate + L-glutamine + 2 ATP + H2O = carbamoyl phosphate + L-glutamate + 2 ADP + phosphate + 2 H(+) [RHEA:18633]
  hydrogencarbonate + NH4(+) + 2 ATP = carbamoyl phosphate + 2 ADP + phosphate + 2 H(+) [RHEA:18029]
  Cofactors: Mg(2+), Mn(2+)
  Function: Large subunit of the glutamine-dependent carbamoyl phosphate synthetase (CPSase). CPSase catalyzes the formation of carbamoyl phosphate from the ammonia moiety of glutamine, carbonate, and phosphate donated by ATP, constituting the first step of 2 biosynthetic pathways, one leading to arginine and/or urea and the other to pyrimidine nucleotides. The large subunit (synthetase) binds the substrates ammonia (free or transferred from glutamine from the small subunit), hydrogencarbonate and ATP and carries out an ATP-coupled ligase reaction, activating hydrogencarbonate by forming carboxy phosphate which reacts with ammonia to form carbamoyl phosphate.
  Evidence for the pathway: by sequence model
